Glyceraldehyde-3-phosphate dehydrogenase (gene GPD, UniProt P0CN75, HMDBP13169); also called GAPDH

Organism: Cryptococcus deneoformans B-3501A
EC: 1.2.1.12
Domains: Gp_dh_C (PF02800), Gp_dh_N (PF00044)

Reactions:
reaction R01061 (experimental data)

Pathways:
Biosynthesis of amino acids (map01230); Biosynthesis of secondary metabolites (map01110); Carbon metabolism (map01200); glycolysis; Glycolysis / Gluconeogenesis (map00010)

Gene Ontology:
Biological process: glycolysis; glucose metabolic process
Cellular component: cytoplasm
Molecular function: NAD binding; NADP binding; glyceraldehyde-3-phosphate dehydrogenase (NAD+) (phosphorylating) activity

References:
PMID 15653466, PMID 10352226